Reaction: dTDP-beta-L-rhamnose:alpha-D-mannopyranosyl-(1->2)-alpha-D-mannopyranosyl-(1->3)-alpha-D-galactopyranosyl-diphospho-ditrans,octacis-undecaprenol 2III-alpha-rhamnosyltransferase (configuration inverting)
KEGG reaction R12743

Equation:
dTDP-L-rhamnose + G13160 <=> dTDP + G13154

Compounds:
* dTDP (C00363, C10H16N2O11P2)
* dTDP-L-rhamnose (C03319, C16H26N2O15P2)

Enzymes:
* dTDP-Rha:alpha-D-Man-(1->3)-alpha-D-Gal diphosphoundecaprenol alpha-1,2-rhamnosyltransferase (EC 2.4.1.381)

Cross-references:
* RHEA: 66975
